Reactions recorded in ECMDB (Escherichia coli K-12 MG1655)

(2E,4Z)-2-hydroxy-6-oxonona-2,4-diene-1,9-dioate + Water => (2Z)-2-hydroxypenta-2,4-dienoate + Succinic acid + Hydrogen ion (PW_R005883)
Ubiquinone-0 + Succinic acid => Ubiquinol-0 + Fumaric acid (PW_R005886)
Uridine + Phosphate => Uracil + Ribose-1-phosphate (PW_R005898)
2-trans,5-cis-tetradecadienoyl-CoA <=> 3,5-Tetradecadienoyl-CoA (PW_R005902)
2-trans,5-cis-tetradecadienoyl-CoA + Water => 3-hydroxy-5-cis-tetradecenoyl-CoA (PW_R005904)
3-Oxo-5,6-dehydrosuberyl-CoA semialdehyde + Water + NADP => Hydrogen ion + NADPH + 3-Oxo-5,6-dehydrosuberyl-CoA (PW_R005922)
3-Oxo-5,6-dehydrosuberyl-CoA + Coenzyme A => Acetyl-CoA + 2,3-didehydroadipyl-CoA (PW_R005923)
3-Oxoadipyl-CoA + Coenzyme A => Acetyl-CoA + Succinyl-CoA (PW_R005926)
Cysteic acid + Oxoglutaric acid <=> L-Glutamate + 3-Sulfopyruvic acid (PW_R005927)
2-Methyl-4-amino-5-hydroxymethylpyrimidine diphosphate + 2-((2R,5Z)-2-Carboxy-4-methylthiazol-5(2H)-ylidene)ethyl phosphate + Hydrogen ion => Carbon dioxide + Pyrophosphate + Thiamine monophosphate
D-glucosamine 6-phosphate + Water => Ammonium + D-tagatofuranose 6-phosphate
Adenylyl-molybdopterin + Hydrogen ion + Molybdate => Adenosine monophosphate + Water + molybdenum cofactor (PW_R005941)
Bis-molybdopterin guanine dinucleotide + Guanosine triphosphate + Hydrogen ion + Molybdopterin guanine dinucleotide => Guanylyl molybdenum cofactor + Pyrophosphate
5-Phosphoribosyl-5-carboxyaminoimidazole => 5-Amino-1-(5-phospho-D-ribosyl)imidazole-4-carboxylate (PW_R005943)
L-Carnitine + Coenzyme A + Adenosine triphosphate => D-Carnitinyl-CoA + Adenosine monophosphate + Pyrophosphate (PW_R005950)
D-Ribulose + Adenosine triphosphate => D-Ribulose-1-phosphate + Adenosine monophosphate + Hydrogen ion (PW_R005955)
Decarboxy-SAM + Putrescine => 5'-Methylthioadenosine + Spermidine + Hydrogen ion (PW_R005961)
Dihydromethysticin + NADPH + Hydrogen ion => Tetrahydromonapterin + NADP
Glucose 1-phosphate + Thymidine 5'-triphosphate + Hydrogen ion => Pyrophosphate + TDP-Glucose (PW_R005974)
TDP-Glucose => dTDP-4-dehydro-6-deoxy-D-glucose + Water (PW_R005975)
2,3-Dihydroxybenzoic acid + Adenosine triphosphate + Hydrogen ion => (2,3-Dihydroxybenzoyl)adenylic acid + Pyrophosphate (PW_R005979)
Diacetylchitobiose-6-phosphate + Water => N'-monoacetylchitobiose-6'-phosphate + Acetic acid (PW_R005986)
Carbamoylphosphate + ADP + 2 Hydrogen ion => Ammonium + Adenosine triphosphate + Carbon dioxide (PW_R005991)
Alpha-D-glucose 1-phosphate + Thymidine 5'-triphosphate + Hydrogen ion => Pyrophosphate + dTDP-D-Glucose (PW_R005999)
gamma-glutamyl-gamma-aminobutyrate + Water => gamma-Aminobutyric acid + L-Glutamate (PW_R006001)
dTDP-D-Glucose => Water + 4,6-Dideoxy-4-oxo-dTDP-D-glucose (PW_R006002)
UDP-N-Acetylmuramyl-L-Ala + Adenosine triphosphate + D-Glutamic acid => UDP-N-Acetylmuramoyl-L-alanyl-D-glutamate + ADP + Phosphate (PW_R006033)
alpha-D-Ribose 1-methylphosphonate 5-triphosphate + Water => Hydrogen ion + Pyrophosphate + alpha-D-Ribose 1-methylphosphonate 5-phosphate (PW_R006036)
alpha-D-Ribose 1-methylphosphonate 5-phosphate => Methane + alpha-D-Ribose 1,2-cyclic phosphate 5-phosphate (PW_R006037)
a biotinylated [BCCP dimer] + Hydrogen ion + Phosphate + ADP + Malonyl-CoA <= Water + Acetyl-CoA + Adenosine triphosphate + carboxylated-biotinylated [BCCP dimer]
Adenosine + Water => beta-D-ribofuranose + Adenine (PW_R006054)
Adenine + Phosphoribosyl pyrophosphate => Pyrophosphate + Adenosine monophosphate (PW_R006055)
L-Lactic acid + oxidized electron acceptor => Pyruvic acid + reduced electron acceptor (PW_R006056)
Adenosine + Phosphate => Adenine + Ribose-1-phosphate (PW_R006066)
Deoxyribose 1-phosphate => Deoxyribose 5-phosphate (PW_R006071)
Pyruvaldehyde + NADPH + Hydrogen ion => Lactaldehyde + NADP
S-Adenosylhomocysteine + Water => Adenine (PW_R006077)
NADP + Water => NAD + Phosphate (PW_R006079)
Pyruvic acid + a [pyruvate dehydrogenase E2 protein] N6-lipoyl-L-lysine + Hydrogen ion => a [pyruvate dehydrogenase E2 protein] N6-S-acetyldihydrolipoyl-L-lysine + Carbon dioxide (PW_R006082)
UDP-Glucose + Mannose 6-phosphate => alpha,alpha-Trehalose 6-phosphate + Uridine 5'-diphosphate + Hydrogen ion (PW_R006093)
alpha,alpha-Trehalose 6-phosphate + Water => α,α-trehalose + Phosphate (PW_R006094)
Acetylphosphate + ADP => Adenosine triphosphate + Acetic acid (PW_R006097)
Acetic acid + Adenosine triphosphate + Coenzyme A => Pyrophosphate + Adenosine monophosphate + Acetyl-CoA (PW_R006099)
β-D-glucose 6-phosphate <=> D-tagatofuranose 6-phosphate (PW_R006102)
Ethanolamine => Ammonium + Acetaldehyde (PW_R006110)
D-Sedoheptulose 7-phosphate => D-Glycero-D-manno-heptose 7-phosphate (PW_R006111)
alpha,alpha-Trehalose 6-phosphate + Water => β-D-glucose 6-phosphate + Beta-D-Glucopyranuronic acid
β-L-lyxopyranose <=> L-Threo-2-pentulose (PW_R006124)
Ribose + Adenosine triphosphate => D-Ribose-5-phosphate + ADP + Hydrogen ion (PW_R006131)
L-Threo-2-pentulose + Adenosine triphosphate => Xylulose 5-phosphate + ADP + Hydrogen ion
a [2-oxoglutarate dehydrogenase E2 protein] N6-lipoyl-L-lysine + Oxoglutaric acid + Hydrogen ion => a [2-oxoglutarate dehydrogenase E2 protein] N6-S-succinyldihydrolipoyl-L-lysine + Carbon dioxide (PW_R006140)
dTDP-4-dehydro-beta-L-rhamnose + NADH + Hydrogen ion => NADP + TDP-Rhamnose
S-Lactoylglutathione + Water => Glutathione + Hydrogen ion + L-Lactic acid (PW_R006150)
L-Arginine + Adenosine triphosphate + Water => L-Arginine + Adenosine diphosphate + Phosphate + Hydrogen ion + ADP (PW_RCT000101)
L-Glutamic acid + Adenosine triphosphate + Water + L-Glutamate => Adenosine diphosphate + Phosphate + Hydrogen ion + L-Glutamic acid + ADP
L-Leucine + Adenosine triphosphate + Water => L-Leucine + Adenosine diphosphate + Phosphate + Hydrogen ion + ADP (PW_RCT000103)
D-allopyranose + HPr - phosphorylated => α-D-mannose 6-phosphate + HPr (PW_RCT000114)
(2R,4S)-2-methyl-2,3,3,4-tetrahydroxytetrahydrofuran + Phosphoribosyl-ATP + Water + (2R,4S)-2-Methyl-2,3,3,4-tetrahydroxytetrahydrofuran => (2R,4S)-2-methyl-2,3,3,4-tetrahydroxytetrahydrofuran + Adenosine diphosphate + Hydrogen ion + Pyrophosphate + ADP (PW_RCT000124)
HPr - phosphorylated + MurNAc => HPr + MurNAc-6-P (PW_RCT000126)
N-Acetyl-D-glucosamine + HPr - phosphorylated + N-Acetylglucosamine => N-Acetyl-D-Glucosamine 6-Phosphate + HPr (PW_RCT000127)